# (Gal)3 (GlcNAc)4 (LFuc)1 (Man)3 (Neu5Ac)1 (S)1
KEGG glycan G03826

[Properties]
Mass: 2321.1
Composition: (Gal)3 (GlcNAc)4 (LFuc)1 (Man)3 (Neu5Ac)1 (S)1

[Cross-references]
CCSD
GlyTouCan: G86439QE
JCGGDB: JCGG-STR010488
